MNXR101466: Metanephrine secretion via secretory vesicle (ATP driven)

Reaction: H(+) [side 1] + ADP [side 1] + (R)-metanephrine [side 2] + phosphate [side 1] = ATP [side 1] + (R)-metanephrine [side 1] + H2O [side 1]
Mass and charge balanced. Transport between compartments.

The same reaction in each source database:
- BiGG MEPIVESSte_cho (Metanephrine secretion via secretory vesicle (ATP driven)): ADP C10H12N5O10P2 [cytosol] + H+ [cytosol] + Phosphate [cytosol] + Metanephrine [extracellular] = ATP C10H12N5O13P3 [cytosol] + H2O H2O [cytosol] + Metanephrine [cytosol]
- VMH MEPIVESSte: Water [cytosol] + ATP [cytosol] + Metanephrine [cytosol] => h [cytosol] + ADP [cytosol] + hydrogenphosphate [cytosol] + Metanephrine [extracellular]
